decreased testosterone by fetal Leydig cells, Dysgenesis of fetal Leydig cells
Key event 660, AOP-Wiki

Level of organisation: Organ
Organ: testis
Component: process abnormal fetal Leydig cell differentiation (MP:0013603), action increased
Component: process Testicular dysgenesis (HP:0008715), action increased

Part of:
- Modulation of Adult Leydig Cell Function Subsequent to Estradiaol Activation in the Fetal Testis (AOP 67, as key event)